# TagR regulon

Organism: Lactobacillus casei ATCC 334
Source: RegPrecise 3
Regulator type: Transcription factor
Regulation mode: repressor
Size: 3 genes in 2 operons
Method: comparative genomics reconstruction; positions are relative to the first gene's start codon

Regulated operons:
- tagR. Site: GAAAATGCTTTTCA at -27 (score 4.8). Genes: tagR (LSEI_2656): Tagatose utilization transcriptional regulator TagR, RpiR family.
- tagK-tagAB. Site: TGAAAAGCATTTTC at -112 (score 4.8). Genes: tagK (LSEI_2655): Tagatose-6-phosphate kinase (EC 2.7.1.144) / 1-phosphofructokinase; tagAB (LSEI_2654): Tagatose-specific PTS EIIA component (EC 2.7.1.69) / Tagatose-specific PTS EIIBC component (EC 2.7.1.69).

Biological process: Tagatose utilization
Effector: Tagatose-6-phosphate
Regulator family: RpiR
Regulator locus tag: LSEI_2656
Regulog: TagR - Lactobacillaceae
